AMP biosynthesis via de novo pathway in Paulinella chromatophora (Freshwater filose amoeba)

Class: Purine metabolism

Sub-pathway: AMP from IMP
Step 1 of 2: Adenylosuccinate synthetase, organellar chromatophore, gene PCC_0881, UniProt B1X5S1, EC 6.3.4.4
  IMP + L-aspartate + GTP = N(6)-(1,2-dicarboxyethyl)-AMP + GDP + phosphate + 2 H(+) [RHEA:15753]
  Cofactors: Mg(2+)
  Location: Plastid, organellar chromatophore
  Function: Plays an important role in the de novo pathway and in the salvage pathway of purine nucleotide biosynthesis. Catalyzes the first committed step in the biosynthesis of AMP from IMP (By similarity).
  Evidence for the pathway: by sequence model
